# Semaphorin
Organism: Homo sapiens
Source: ICELLNET v2

Ligand -> receptor pairs (+ joins subunits):
- SEMA3C -> NRP1+PLXND1 (PMID 26194913)
- SEMA3G -> NRP2+PLXND1 (PMID 27880905)
- SEMA3A -> NRP1+PLXNA4 (PMID 20026901)
- SEMA3A -> NRP1+PLXNA3 (PMID 20026901)
- SEMA3A -> NRP1+PLXNA2 (PMID 23104057)
- SEMA6A -> NRP1+PLXNA2 (PMID 25335892)
- SEMA3B -> PLXNA4+PLXNA2+NRP1 (PMID 25335892)
- SEMA3B -> PLXNA4+PLXNA2+NRP2 (PMID 25335892)
- SEMA3A -> NRP1+PLXNA1+PLXNA4 (PMID 21832283)
- SEMA3A -> NRP1+PLXNA1 (PMID 22723296)
- SEMA4D -> PLXNB1+MET (PMID 12198496)
- SEMA5A -> PLXNB3+MET (PMID 15218527)
- SEMA6D -> PLXNA1+KDR (PMID 19176370)
- SEMA4D -> PLXNB1+ERBB2 (PMID 15210733)
- SEMA4D -> CD72 (PMID 29971044)
- SEMA4B -> DCBLD2 (PMID 17213806)
- SEMA4A -> NRP1 (PMID 23913274)
- SEMA3A -> NRP1 (PMID 29067024)
- SEMA3C -> NRP2 (PMID 29067024)
- SEMA3F -> NRP2 (PMID 29067024, 25068647)
- SEMA6A -> PLXNA4 (PMID 20606624)
- SEMA6B -> PLXNA4 (PMID 21832283)
- SEMA4D -> PLXNB1 (PMID 11245885)
- SEMA4A -> PLXNB1 (PMID 29981480)
- SEMA4D -> PLXNB2 (PMID 11245885)
- SEMA4A -> PLXNB2 (PMID 29981480)
- SEMA4C -> PLXNB2 (PMID 17554007, 29555978)
- SEMA4A -> PLXNB3 (PMID 11245885)
- SEMA5A -> PLXNB3 (PMID 15218527)
- SEMA4D -> PLXNB3 (PMID 35922511)
- SEMA7A -> PLXNC1 (PMID 17671519, 10520995)
- SEMA4A -> PLXND1 (PMID 11245885)
- SEMA3E -> PLXND1 (PMID 21724832, 20664171)
- SEMA4D -> PTPRC (PMID 8955171)

Ligand-side genes: SEMA3A (Semaphorin-3A); SEMA3B (Semaphorin-3B); SEMA3C (Semaphorin-3C); SEMA3E (Semaphorin-3E); SEMA3F (Semaphorin-3F); SEMA3G (Semaphorin-3G); SEMA4A (Semaphorin-4A); SEMA4B (Semaphorin-4B); SEMA4C (Semaphorin-4C); SEMA4D (Semaphorin-4D); SEMA5A (Semaphorin-5A); SEMA6A (Semaphorin-6A); SEMA6B (Semaphorin-6B); SEMA6D (Semaphorin-6D); SEMA7A (Semaphorin-7A)
Receptor genes: CD72 (B-cell differentiation antigen CD72); DCBLD2 (Discoidin, CUB and LCCL domain-containing protein 2); ERBB2 (Receptor tyrosine-protein kinase erbB-2); KDR (Vascular endothelial growth factor receptor 2); MET (Hepatocyte growth factor receptor); NRP1 (Neuropilin-1); NRP2 (Neuropilin-2); PLXNA1 (Plexin-A1); PLXNA2 (Plexin-A2); PLXNA3 (Plexin-A3); PLXNA4 (Plexin-A4); PLXNB1 (Plexin-B1); PLXNB2 (Plexin-B2); PLXNB3 (Plexin-B3); PLXNC1 (Plexin-C1); PLXND1 (Plexin-D1); PTPRC (Receptor-type tyrosine-protein phosphatase C)